Heterotrimeric GPCR signaling pathway (through G alpha i and pertussis toxin) ( GPCR signaling (pertussis toxin) ) (part 4 of 13)
Source: INOH, through Pathway Commons. Organism: Homo sapiens.
The pairs below are inferred automatically from reactions and complexes. Any citations are for those, not for the pair itself. Where INOH names a whole class, such as kinases, every member is listed, tested or not.

Relations between its molecules:
- Found in complexes with one another: CXCR2, WNT7A [PMID 14734786].
- Found in complexes with one another: CXCR2, WNT7B [PMID 14734786].
- Found in complexes with one another: CXCR2, WNT8A [PMID 14734786].
- Found in complexes with one another: CXCR2, WNT8B [PMID 14734786].
- Found in complexes with one another: CXCR2, WNT9A [PMID 14734786].
- Found in complexes with one another: CXCR2, WNT9B [PMID 14734786].
- Found in complexes with one another: DRD1, GNAI1, GNB3, GNGT2 [PMID 14734786].
- Found in complexes with one another: DRD1, GNAI2, GNB5 [PMID 14734786].
- Found in complexes with one another: AGT, DRD1 [PMID 14734786].
- Found in complexes with one another: AREG, DRD1 [PMID 14734786].
- Found in complexes with one another: AVP, DRD1 [PMID 14734786].
- Found in complexes with one another: BDNF, DRD1 [PMID 14734786].
- Found in complexes with one another: BMP10, DRD1 [PMID 14734786].
- Found in complexes with one another: BMP15, DRD1 [PMID 14734786].
- Found in complexes with one another: BMP2, DRD1 [PMID 14734786].
- Found in complexes with one another: BMP3, DRD1 [PMID 14734786].
- Found in complexes with one another: BMP4, DRD1 [PMID 14734786].
- Found in complexes with one another: BMP5, DRD1 [PMID 14734786].
- Found in complexes with one another: BMP6, DRD1 [PMID 14734786].
- Found in complexes with one another: BMP7, DRD1 [PMID 14734786].
- Found in complexes with one another: BMP8B, DRD1 [PMID 14734786].
- Found in complexes with one another: BTC, DRD1 [PMID 14734786].
- Found in complexes with one another: CALCA, DRD1 [PMID 14734786].
- Found in complexes with one another: CALCB, DRD1 [PMID 14734786].
- Found in complexes with one another: CCK, DRD1 [PMID 14734786].
- Found in complexes with one another: CD40LG, DRD1 [PMID 14734786].
- Found in complexes with one another: CD80, DRD1 [PMID 14734786].
- Found in complexes with one another: CD86, DRD1 [PMID 14734786].
- Found in complexes with one another: CGA, DRD1 [PMID 14734786].
- Found in complexes with one another: CRH, DRD1 [PMID 14734786].
- Found in complexes with one another: CSF2, DRD1 [PMID 14734786].
- Found in complexes with one another: CSF3, DRD1 [PMID 14734786].
- Found in complexes with one another: CXCL8, DRD1 [PMID 14734786].
- Found in complexes with one another: DBI, DRD1 [PMID 14734786].
- Found in complexes with one another: DHH, DRD1 [PMID 14734786].
- Found in complexes with one another: DLL1, DRD1 [PMID 14734786].
- Found in complexes with one another: DLL3, DRD1 [PMID 14734786].
- Found in complexes with one another: DLL4, DRD1 [PMID 14734786].
- Found in complexes with one another: DRD1, EDN1 [PMID 14734786].
- Found in complexes with one another: DRD1, EDN2 [PMID 14734786].
- Found in complexes with one another: DRD1, EDN3 [PMID 14734786].
- Found in complexes with one another: DRD1, EGF [PMID 14734786].
- Found in complexes with one another: DRD1, EPO [PMID 14734786].
- Found in complexes with one another: DRD1, EREG [PMID 14734786].
- Found in complexes with one another: DRD1, FASLG [PMID 14734786].
- Found in complexes with one another: DRD1, FGF1 [PMID 14734786].
- Found in complexes with one another: DRD1, FGF10 [PMID 14734786].
- Found in complexes with one another: DRD1, FGF11 [PMID 14734786].
- Found in complexes with one another: DRD1, FGF13 [PMID 14734786].
- Found in complexes with one another: DRD1, FGF14 [PMID 14734786].
- Found in complexes with one another: DRD1, FGF16 [PMID 14734786].
- Found in complexes with one another: DRD1, FGF17 [PMID 14734786].
- Found in complexes with one another: DRD1, FGF18 [PMID 14734786].
- Found in complexes with one another: DRD1, FGF19 [PMID 14734786].
- Found in complexes with one another: DRD1, FGF2 [PMID 14734786].
- Found in complexes with one another: DRD1, FGF20 [PMID 14734786].
- Found in complexes with one another: DRD1, FGF21 [PMID 14734786].
- Found in complexes with one another: DRD1, FGF22 [PMID 14734786].
- Found in complexes with one another: DRD1, FGF23 [PMID 14734786].
- Found in complexes with one another: DRD1, FGF3 [PMID 14734786].
- Found in complexes with one another: DRD1, FGF4 [PMID 14734786].
- Found in complexes with one another: DRD1, FGF5 [PMID 14734786].
- Found in complexes with one another: DRD1, FGF6 [PMID 14734786].
- Found in complexes with one another: DRD1, FGF7 [PMID 14734786].
- Found in complexes with one another: DRD1, FGF8 [PMID 14734786].
- Found in complexes with one another: DRD1, FGF9 [PMID 14734786].
- Found in complexes with one another: DRD1, FSHB [PMID 14734786].
- Found in complexes with one another: DRD1, GAL [PMID 14734786].
- Found in complexes with one another: DRD1, GAST [PMID 14734786].
- Found in complexes with one another: DRD1, GCG [PMID 14734786].
- Found in complexes with one another: DRD1, GDF10 [PMID 14734786].
- Found in complexes with one another: DRD1, GDF11 [PMID 14734786].
- Found in complexes with one another: DRD1, GDF2 [PMID 14734786].
- Found in complexes with one another: DRD1, GDF3 [PMID 14734786].
- Found in complexes with one another: DRD1, GDF5 [PMID 14734786].
- Found in complexes with one another: DRD1, GDF6 [PMID 14734786].
- Found in complexes with one another: DRD1, GDF7 [PMID 14734786].
- Found in complexes with one another: DRD1, GDF9 [PMID 14734786].
- Found in complexes with one another: DRD1, GDNF [PMID 14734786].
- Found in complexes with one another: DRD1, GH1 [PMID 14734786].
- Found in complexes with one another: DRD1, GHRH [PMID 14734786].
- Found in complexes with one another: DRD1, GIP [PMID 14734786].
- Found in complexes with one another: DRD1, GNRH1 [PMID 14734786].
- Found in complexes with one another: DRD1, GRP [PMID 14734786].
- Found in complexes with one another: DRD1, HBEGF [PMID 14734786].
- Found in complexes with one another: DRD1, HGF [PMID 14734786].
- Found in complexes with one another: DRD1, IFNA1 [PMID 14734786].
- Found in complexes with one another: DRD1, IFNA10 [PMID 14734786].
- Found in complexes with one another: DRD1, IFNA13 [PMID 14734786].
- Found in complexes with one another: DRD1, IFNA14 [PMID 14734786].
- Found in complexes with one another: DRD1, IFNA16 [PMID 14734786].
- Found in complexes with one another: DRD1, IFNA17 [PMID 14734786].
- Found in complexes with one another: DRD1, IFNA2 [PMID 14734786].
- Found in complexes with one another: DRD1, IFNA21 [PMID 14734786].
- Found in complexes with one another: DRD1, IFNA4 [PMID 14734786].
- Found in complexes with one another: DRD1, IFNA5 [PMID 14734786].
- Found in complexes with one another: DRD1, IFNA6 [PMID 14734786].
- Found in complexes with one another: DRD1, IFNA7 [PMID 14734786].
- Found in complexes with one another: DRD1, IFNA8 [PMID 14734786].
- Found in complexes with one another: DRD1, IFNB1 [PMID 14734786].
- Found in complexes with one another: DRD1, IFNG [PMID 14734786].
- Found in complexes with one another: DRD1, IFNW1 [PMID 14734786].
- Found in complexes with one another: DRD1, IGF1 [PMID 14734786].
- Found in complexes with one another: DRD1, IGF2 [PMID 14734786].
- Found in complexes with one another: DRD1, IHH [PMID 14734786].
- Found in complexes with one another: DRD1, IL10 [PMID 14734786].
- Found in complexes with one another: DRD1, IL11 [PMID 14734786].
- Found in complexes with one another: DRD1, IL12A [PMID 14734786].
- Found in complexes with one another: DRD1, IL12B [PMID 14734786].
- Found in complexes with one another: DRD1, IL13 [PMID 14734786].
- Found in complexes with one another: DRD1, IL15 [PMID 14734786].
- Found in complexes with one another: DRD1, IL16 [PMID 14734786].
- Found in complexes with one another: DRD1, IL17A [PMID 14734786].
- Found in complexes with one another: DRD1, IL18 [PMID 14734786].
- Found in complexes with one another: DRD1, IL1A [PMID 14734786].
- Found in complexes with one another: DRD1, IL1B [PMID 14734786].
- Found in complexes with one another: DRD1, IL3 [PMID 14734786].
- Found in complexes with one another: DRD1, IL4 [PMID 14734786].
- Found in complexes with one another: DRD1, IL5 [PMID 14734786].
- Found in complexes with one another: DRD1, IL6 [PMID 14734786].
- Found in complexes with one another: DRD1, IL7 [PMID 14734786].
- Found in complexes with one another: DRD1, IL9 [PMID 14734786].
- Found in complexes with one another: DRD1, INHA [PMID 14734786].
- Found in complexes with one another: DRD1, INHBA [PMID 14734786].
- Found in complexes with one another: DRD1, INHBB [PMID 14734786].
- Found in complexes with one another: DRD1, INHBC [PMID 14734786].
- Found in complexes with one another: DRD1, INHBE [PMID 14734786].
- Found in complexes with one another: DRD1, INS [PMID 14734786].
- Found in complexes with one another: DRD1, JAG1 [PMID 14734786].
- Found in complexes with one another: DRD1, JAG2 [PMID 14734786].
- Found in complexes with one another: DRD1, KITLG [PMID 14734786].
- Found in complexes with one another: DRD1, KNG1 [PMID 14734786].
- Found in complexes with one another: DRD1, LEP [PMID 14734786].
- Found in complexes with one another: DRD1, LHB [PMID 14734786].
- Found in complexes with one another: DRD1, LIF [PMID 14734786].
- Found in complexes with one another: DRD1, LTA [PMID 14734786].
- Found in complexes with one another: DRD1, MLN [PMID 14734786].
- Found in complexes with one another: DRD1, MSTN [PMID 14734786].
- Found in complexes with one another: DRD1, NDP [PMID 14734786].
- Found in complexes with one another: DRD1, NGF [PMID 14734786].
- Found in complexes with one another: DRD1, NODAL [PMID 14734786].
- Found in complexes with one another: DRD1, NPPA [PMID 14734786].
- Found in complexes with one another: DRD1, NPY [PMID 14734786].
- Found in complexes with one another: DRD1, NRG1 [PMID 14734786].
- Found in complexes with one another: DRD1, NRG2 [PMID 14734786].
- Found in complexes with one another: DRD1, NRG3 [PMID 14734786].
- Found in complexes with one another: DRD1, NRG4 [PMID 14734786].
- Found in complexes with one another: DRD1, NTF3 [PMID 14734786].
- Found in complexes with one another: DRD1, NTF4 [PMID 14734786].
- Found in complexes with one another: DRD1, OXT [PMID 14734786].
- Found in complexes with one another: DRD1, PDGFA [PMID 14734786].
- Found in complexes with one another: DRD1, PDGFB [PMID 14734786].
- Found in complexes with one another: DRD1, POMC [PMID 14734786].
- Found in complexes with one another: DRD1, PPY [PMID 14734786].
- Found in complexes with one another: DRD1, PRL [PMID 14734786].
- Found in complexes with one another: DRD1, PRLH [PMID 14734786].
- Found in complexes with one another: DRD1, PYY [PMID 14734786].
- Found in complexes with one another: DRD1, SCT [PMID 14734786].
- Found in complexes with one another: DRD1, SHH [PMID 14734786].
- Found in complexes with one another: DRD1, SST [PMID 14734786].
- Found in complexes with one another: DRD1, TAC1 [PMID 14734786].
- Found in complexes with one another: DRD1, TAC3 [PMID 14734786].
- Found in complexes with one another: DRD1, TGFA [PMID 14734786].
- Found in complexes with one another: DRD1, TGFB1 [PMID 14734786].
- Found in complexes with one another: DRD1, TGFB2 [PMID 14734786].
- Found in complexes with one another: DRD1, TGFB3 [PMID 14734786].
- Found in complexes with one another: DRD1, THPO [PMID 14734786].
- Found in complexes with one another: DRD1, TNF [PMID 14734786].
- Found in complexes with one another: DRD1, TNFSF10 [PMID 14734786].
- Found in complexes with one another: DRD1, TRH [PMID 14734786].
- Found in complexes with one another: DRD1, TSHB [PMID 14734786].
- Found in complexes with one another: DRD1, TXLNA [PMID 14734786].
- Found in complexes with one another: DRD1, VEGFA [PMID 14734786].
- Found in complexes with one another: DRD1, VEGFB [PMID 14734786].
- Found in complexes with one another: DRD1, VEGFC [PMID 14734786].
- Found in complexes with one another: DRD1, VEGFD [PMID 14734786].
- Found in complexes with one another: DRD1, VIP [PMID 14734786].
- Found in complexes with one another: DRD1, WNT1 [PMID 14734786].
- Found in complexes with one another: DRD1, WNT10A [PMID 14734786].
- Found in complexes with one another: DRD1, WNT10B [PMID 14734786].
- Found in complexes with one another: DRD1, WNT11 [PMID 14734786].
- Found in complexes with one another: DRD1, WNT16 [PMID 14734786].
- Found in complexes with one another: DRD1, WNT2 [PMID 14734786].
- Found in complexes with one another: DRD1, WNT2B [PMID 14734786].
- Found in complexes with one another: DRD1, WNT3 [PMID 14734786].
- Found in complexes with one another: DRD1, WNT3A [PMID 14734786].
- Found in complexes with one another: DRD1, WNT4 [PMID 14734786].
- Found in complexes with one another: DRD1, WNT5A [PMID 14734786].
- Found in complexes with one another: DRD1, WNT5B [PMID 14734786].
- Found in complexes with one another: DRD1, WNT6 [PMID 14734786].
- Found in complexes with one another: DRD1, WNT7A [PMID 14734786].
- Found in complexes with one another: DRD1, WNT7B [PMID 14734786].
- Found in complexes with one another: DRD1, WNT8A [PMID 14734786].
- Found in complexes with one another: DRD1, WNT8B [PMID 14734786].
- Found in complexes with one another: DRD1, WNT9A [PMID 14734786].
- Found in complexes with one another: DRD1, WNT9B [PMID 14734786].
- Found in complexes with one another: DRD2, GNAI1, GNB3, GNGT2 [PMID 14734786].
- Found in complexes with one another: DRD2, GNAI2, GNB5 [PMID 14734786].
- Found in complexes with one another: AGT, DRD2 [PMID 14734786].
- Found in complexes with one another: AREG, DRD2 [PMID 14734786].
- Found in complexes with one another: AVP, DRD2 [PMID 14734786].
- Found in complexes with one another: BDNF, DRD2 [PMID 14734786].
- Found in complexes with one another: BMP10, DRD2 [PMID 14734786].
- Found in complexes with one another: BMP15, DRD2 [PMID 14734786].
- Found in complexes with one another: BMP2, DRD2 [PMID 14734786].
- Found in complexes with one another: BMP3, DRD2 [PMID 14734786].
- Found in complexes with one another: BMP4, DRD2 [PMID 14734786].
- Found in complexes with one another: BMP5, DRD2 [PMID 14734786].
- Found in complexes with one another: BMP6, DRD2 [PMID 14734786].
- Found in complexes with one another: BMP7, DRD2 [PMID 14734786].
- Found in complexes with one another: BMP8B, DRD2 [PMID 14734786].
- Found in complexes with one another: BTC, DRD2 [PMID 14734786].
- Found in complexes with one another: CALCA, DRD2 [PMID 14734786].
- Found in complexes with one another: CALCB, DRD2 [PMID 14734786].
- Found in complexes with one another: CCK, DRD2 [PMID 14734786].
- Found in complexes with one another: CD40LG, DRD2 [PMID 14734786].
- Found in complexes with one another: CD80, DRD2 [PMID 14734786].
- Found in complexes with one another: CD86, DRD2 [PMID 14734786].
- Found in complexes with one another: CGA, DRD2 [PMID 14734786].
- Found in complexes with one another: CRH, DRD2 [PMID 14734786].
- Found in complexes with one another: CSF2, DRD2 [PMID 14734786].
- Found in complexes with one another: CSF3, DRD2 [PMID 14734786].
- Found in complexes with one another: CXCL8, DRD2 [PMID 14734786].
- Found in complexes with one another: DBI, DRD2 [PMID 14734786].
- Found in complexes with one another: DHH, DRD2 [PMID 14734786].
- Found in complexes with one another: DLL1, DRD2 [PMID 14734786].
- Found in complexes with one another: DLL3, DRD2 [PMID 14734786].
- Found in complexes with one another: DLL4, DRD2 [PMID 14734786].
- Found in complexes with one another: DRD2, EDN1 [PMID 14734786].
- Found in complexes with one another: DRD2, EDN2 [PMID 14734786].
- Found in complexes with one another: DRD2, EDN3 [PMID 14734786].
- Found in complexes with one another: DRD2, EGF [PMID 14734786].
- Found in complexes with one another: DRD2, EPO [PMID 14734786].
- Found in complexes with one another: DRD2, EREG [PMID 14734786].
- Found in complexes with one another: DRD2, FASLG [PMID 14734786].
- Found in complexes with one another: DRD2, FGF1 [PMID 14734786].
- Found in complexes with one another: DRD2, FGF10 [PMID 14734786].
- Found in complexes with one another: DRD2, FGF11 [PMID 14734786].
- Found in complexes with one another: DRD2, FGF13 [PMID 14734786].
- Found in complexes with one another: DRD2, FGF14 [PMID 14734786].
- Found in complexes with one another: DRD2, FGF16 [PMID 14734786].
- Found in complexes with one another: DRD2, FGF17 [PMID 14734786].
- Found in complexes with one another: DRD2, FGF18 [PMID 14734786].
- Found in complexes with one another: DRD2, FGF19 [PMID 14734786].
- Found in complexes with one another: DRD2, FGF2 [PMID 14734786].
- Found in complexes with one another: DRD2, FGF20 [PMID 14734786].
- Found in complexes with one another: DRD2, FGF21 [PMID 14734786].
- Found in complexes with one another: DRD2, FGF22 [PMID 14734786].
- Found in complexes with one another: DRD2, FGF23 [PMID 14734786].
- Found in complexes with one another: DRD2, FGF3 [PMID 14734786].
- Found in complexes with one another: DRD2, FGF4 [PMID 14734786].
- Found in complexes with one another: DRD2, FGF5 [PMID 14734786].
- Found in complexes with one another: DRD2, FGF6 [PMID 14734786].
- Found in complexes with one another: DRD2, FGF7 [PMID 14734786].
- Found in complexes with one another: DRD2, FGF8 [PMID 14734786].
- Found in complexes with one another: DRD2, FGF9 [PMID 14734786].
- Found in complexes with one another: DRD2, FSHB [PMID 14734786].
- Found in complexes with one another: DRD2, GAL [PMID 14734786].
- Found in complexes with one another: DRD2, GAST [PMID 14734786].
- Found in complexes with one another: DRD2, GCG [PMID 14734786].
- Found in complexes with one another: DRD2, GDF10 [PMID 14734786].
- Found in complexes with one another: DRD2, GDF11 [PMID 14734786].
- Found in complexes with one another: DRD2, GDF2 [PMID 14734786].
- Found in complexes with one another: DRD2, GDF3 [PMID 14734786].
- Found in complexes with one another: DRD2, GDF5 [PMID 14734786].
- Found in complexes with one another: DRD2, GDF6 [PMID 14734786].
- Found in complexes with one another: DRD2, GDF7 [PMID 14734786].
- Found in complexes with one another: DRD2, GDF9 [PMID 14734786].
- Found in complexes with one another: DRD2, GDNF [PMID 14734786].
- Found in complexes with one another: DRD2, GH1 [PMID 14734786].
- Found in complexes with one another: DRD2, GHRH [PMID 14734786].
- Found in complexes with one another: DRD2, GIP [PMID 14734786].
- Found in complexes with one another: DRD2, GNRH1 [PMID 14734786].
- Found in complexes with one another: DRD2, GRP [PMID 14734786].
- Found in complexes with one another: DRD2, HBEGF [PMID 14734786].
- Found in complexes with one another: DRD2, HGF [PMID 14734786].
- Found in complexes with one another: DRD2, IFNA1 [PMID 14734786].
- Found in complexes with one another: DRD2, IFNA10 [PMID 14734786].
- Found in complexes with one another: DRD2, IFNA13 [PMID 14734786].
- Found in complexes with one another: DRD2, IFNA14 [PMID 14734786].
- Found in complexes with one another: DRD2, IFNA16 [PMID 14734786].
- Found in complexes with one another: DRD2, IFNA17 [PMID 14734786].
- Found in complexes with one another: DRD2, IFNA2 [PMID 14734786].
- Found in complexes with one another: DRD2, IFNA21 [PMID 14734786].
- Found in complexes with one another: DRD2, IFNA4 [PMID 14734786].
- Found in complexes with one another: DRD2, IFNA5 [PMID 14734786].
- Found in complexes with one another: DRD2, IFNA6 [PMID 14734786].
- Found in complexes with one another: DRD2, IFNA7 [PMID 14734786].
- Found in complexes with one another: DRD2, IFNA8 [PMID 14734786].
- Found in complexes with one another: DRD2, IFNB1 [PMID 14734786].
- Found in complexes with one another: DRD2, IFNG [PMID 14734786].
- Found in complexes with one another: DRD2, IFNW1 [PMID 14734786].
- Found in complexes with one another: DRD2, IGF1 [PMID 14734786].
- Found in complexes with one another: DRD2, IGF2 [PMID 14734786].
- Found in complexes with one another: DRD2, IHH [PMID 14734786].
- Found in complexes with one another: DRD2, IL10 [PMID 14734786].
- Found in complexes with one another: DRD2, IL11 [PMID 14734786].
- Found in complexes with one another: DRD2, IL12A [PMID 14734786].
- Found in complexes with one another: DRD2, IL12B [PMID 14734786].
- Found in complexes with one another: DRD2, IL13 [PMID 14734786].
- Found in complexes with one another: DRD2, IL15 [PMID 14734786].
- Found in complexes with one another: DRD2, IL16 [PMID 14734786].
- Found in complexes with one another: DRD2, IL17A [PMID 14734786].
- Found in complexes with one another: DRD2, IL18 [PMID 14734786].
- Found in complexes with one another: DRD2, IL1A [PMID 14734786].
- Found in complexes with one another: DRD2, IL1B [PMID 14734786].
- Found in complexes with one another: DRD2, IL3 [PMID 14734786].
- Found in complexes with one another: DRD2, IL4 [PMID 14734786].
- Found in complexes with one another: DRD2, IL5 [PMID 14734786].
- Found in complexes with one another: DRD2, IL6 [PMID 14734786].
- Found in complexes with one another: DRD2, IL7 [PMID 14734786].
- Found in complexes with one another: DRD2, IL9 [PMID 14734786].
- Found in complexes with one another: DRD2, INHA [PMID 14734786].
- Found in complexes with one another: DRD2, INHBA [PMID 14734786].
- Found in complexes with one another: DRD2, INHBB [PMID 14734786].
- Found in complexes with one another: DRD2, INHBC [PMID 14734786].
- Found in complexes with one another: DRD2, INHBE [PMID 14734786].
- Found in complexes with one another: DRD2, INS [PMID 14734786].
- Found in complexes with one another: DRD2, JAG1 [PMID 14734786].
- Found in complexes with one another: DRD2, JAG2 [PMID 14734786].
- Found in complexes with one another: DRD2, KITLG [PMID 14734786].
- Found in complexes with one another: DRD2, KNG1 [PMID 14734786].
- Found in complexes with one another: DRD2, LEP [PMID 14734786].
- Found in complexes with one another: DRD2, LHB [PMID 14734786].
- Found in complexes with one another: DRD2, LIF [PMID 14734786].
- Found in complexes with one another: DRD2, LTA [PMID 14734786].
- Found in complexes with one another: DRD2, MLN [PMID 14734786].
- Found in complexes with one another: DRD2, MSTN [PMID 14734786].
- Found in complexes with one another: DRD2, NDP [PMID 14734786].
- Found in complexes with one another: DRD2, NGF [PMID 14734786].
- Found in complexes with one another: DRD2, NODAL [PMID 14734786].
- Found in complexes with one another: DRD2, NPPA [PMID 14734786].
- Found in complexes with one another: DRD2, NPY [PMID 14734786].
- Found in complexes with one another: DRD2, NRG1 [PMID 14734786].
- Found in complexes with one another: DRD2, NRG2 [PMID 14734786].
- Found in complexes with one another: DRD2, NRG3 [PMID 14734786].
- Found in complexes with one another: DRD2, NRG4 [PMID 14734786].
- Found in complexes with one another: DRD2, NTF3 [PMID 14734786].
- Found in complexes with one another: DRD2, NTF4 [PMID 14734786].
- Found in complexes with one another: DRD2, OXT [PMID 14734786].
- Found in complexes with one another: DRD2, PDGFA [PMID 14734786].
- Found in complexes with one another: DRD2, PDGFB [PMID 14734786].
- Found in complexes with one another: DRD2, POMC [PMID 14734786].
- Found in complexes with one another: DRD2, PPY [PMID 14734786].
- Found in complexes with one another: DRD2, PRL [PMID 14734786].
- Found in complexes with one another: DRD2, PRLH [PMID 14734786].
- Found in complexes with one another: DRD2, PYY [PMID 14734786].
- Found in complexes with one another: DRD2, SCT [PMID 14734786].
- Found in complexes with one another: DRD2, SHH [PMID 14734786].
- Found in complexes with one another: DRD2, SST [PMID 14734786].
- Found in complexes with one another: DRD2, TAC1 [PMID 14734786].
- Found in complexes with one another: DRD2, TAC3 [PMID 14734786].
- Found in complexes with one another: DRD2, TGFA [PMID 14734786].
- Found in complexes with one another: DRD2, TGFB1 [PMID 14734786].
- Found in complexes with one another: DRD2, TGFB2 [PMID 14734786].
- Found in complexes with one another: DRD2, TGFB3 [PMID 14734786].
- Found in complexes with one another: DRD2, THPO [PMID 14734786].
- Found in complexes with one another: DRD2, TNF [PMID 14734786].
- Found in complexes with one another: DRD2, TNFSF10 [PMID 14734786].
- Found in complexes with one another: DRD2, TRH [PMID 14734786].
- Found in complexes with one another: DRD2, TSHB [PMID 14734786].
- Found in complexes with one another: DRD2, TXLNA [PMID 14734786].
- Found in complexes with one another: DRD2, VEGFA [PMID 14734786].
- Found in complexes with one another: DRD2, VEGFB [PMID 14734786].
- Found in complexes with one another: DRD2, VEGFC [PMID 14734786].
- Found in complexes with one another: DRD2, VEGFD [PMID 14734786].
- Found in complexes with one another: DRD2, VIP [PMID 14734786].
- Found in complexes with one another: DRD2, WNT1 [PMID 14734786].
- Found in complexes with one another: DRD2, WNT10A [PMID 14734786].
- Found in complexes with one another: DRD2, WNT10B [PMID 14734786].
- Found in complexes with one another: DRD2, WNT11 [PMID 14734786].
- Found in complexes with one another: DRD2, WNT16 [PMID 14734786].
- Found in complexes with one another: DRD2, WNT2 [PMID 14734786].
- Found in complexes with one another: DRD2, WNT2B [PMID 14734786].
- Found in complexes with one another: DRD2, WNT3 [PMID 14734786].
- Found in complexes with one another: DRD2, WNT3A [PMID 14734786].
- Found in complexes with one another: DRD2, WNT4 [PMID 14734786].
- Found in complexes with one another: DRD2, WNT5A [PMID 14734786].
- Found in complexes with one another: DRD2, WNT5B [PMID 14734786].
- Found in complexes with one another: DRD2, WNT6 [PMID 14734786].
- Found in complexes with one another: DRD2, WNT7A [PMID 14734786].
- Found in complexes with one another: DRD2, WNT7B [PMID 14734786].
- Found in complexes with one another: DRD2, WNT8A [PMID 14734786].
- Found in complexes with one another: DRD2, WNT8B [PMID 14734786].
- Found in complexes with one another: DRD2, WNT9A [PMID 14734786].
- Found in complexes with one another: DRD2, WNT9B [PMID 14734786].
- Found in complexes with one another: DRD3, GNAI1, GNB3, GNGT2 [PMID 14734786].
- Found in complexes with one another: DRD3, GNAI2, GNB5 [PMID 14734786].
- Found in complexes with one another: AGT, DRD3 [PMID 14734786].
- Found in complexes with one another: AREG, DRD3 [PMID 14734786].
- Found in complexes with one another: AVP, DRD3 [PMID 14734786].
- Found in complexes with one another: BDNF, DRD3 [PMID 14734786].
- Found in complexes with one another: BMP10, DRD3 [PMID 14734786].
- Found in complexes with one another: BMP15, DRD3 [PMID 14734786].
- Found in complexes with one another: BMP2, DRD3 [PMID 14734786].
- Found in complexes with one another: BMP3, DRD3 [PMID 14734786].
- Found in complexes with one another: BMP4, DRD3 [PMID 14734786].
- Found in complexes with one another: BMP5, DRD3 [PMID 14734786].
- Found in complexes with one another: BMP6, DRD3 [PMID 14734786].
- Found in complexes with one another: BMP7, DRD3 [PMID 14734786].
- Found in complexes with one another: BMP8B, DRD3 [PMID 14734786].
- Found in complexes with one another: BTC, DRD3 [PMID 14734786].
- Found in complexes with one another: CALCA, DRD3 [PMID 14734786].
- Found in complexes with one another: CALCB, DRD3 [PMID 14734786].
- Found in complexes with one another: CCK, DRD3 [PMID 14734786].
- Found in complexes with one another: CD40LG, DRD3 [PMID 14734786].
- Found in complexes with one another: CD80, DRD3 [PMID 14734786].
- Found in complexes with one another: CD86, DRD3 [PMID 14734786].
- Found in complexes with one another: CGA, DRD3 [PMID 14734786].
- Found in complexes with one another: CRH, DRD3 [PMID 14734786].
- Found in complexes with one another: CSF2, DRD3 [PMID 14734786].
- Found in complexes with one another: CSF3, DRD3 [PMID 14734786].
- Found in complexes with one another: CXCL8, DRD3 [PMID 14734786].
- Found in complexes with one another: DBI, DRD3 [PMID 14734786].
- Found in complexes with one another: DHH, DRD3 [PMID 14734786].
- Found in complexes with one another: DLL1, DRD3 [PMID 14734786].
- Found in complexes with one another: DLL3, DRD3 [PMID 14734786].
- Found in complexes with one another: DLL4, DRD3 [PMID 14734786].
- Found in complexes with one another: DRD3, EDN1 [PMID 14734786].
- Found in complexes with one another: DRD3, EDN2 [PMID 14734786].
- Found in complexes with one another: DRD3, EDN3 [PMID 14734786].
- Found in complexes with one another: DRD3, EGF [PMID 14734786].
- Found in complexes with one another: DRD3, EPO [PMID 14734786].
- Found in complexes with one another: DRD3, EREG [PMID 14734786].
- Found in complexes with one another: DRD3, FASLG [PMID 14734786].
- Found in complexes with one another: DRD3, FGF1 [PMID 14734786].
- Found in complexes with one another: DRD3, FGF10 [PMID 14734786].
- Found in complexes with one another: DRD3, FGF11 [PMID 14734786].
- Found in complexes with one another: DRD3, FGF13 [PMID 14734786].
- Found in complexes with one another: DRD3, FGF14 [PMID 14734786].
- Found in complexes with one another: DRD3, FGF16 [PMID 14734786].
- Found in complexes with one another: DRD3, FGF17 [PMID 14734786].
- Found in complexes with one another: DRD3, FGF18 [PMID 14734786].
- Found in complexes with one another: DRD3, FGF19 [PMID 14734786].
- Found in complexes with one another: DRD3, FGF2 [PMID 14734786].
- Found in complexes with one another: DRD3, FGF20 [PMID 14734786].
- Found in complexes with one another: DRD3, FGF21 [PMID 14734786].
- Found in complexes with one another: DRD3, FGF22 [PMID 14734786].
- Found in complexes with one another: DRD3, FGF23 [PMID 14734786].
- Found in complexes with one another: DRD3, FGF3 [PMID 14734786].
- Found in complexes with one another: DRD3, FGF4 [PMID 14734786].
- Found in complexes with one another: DRD3, FGF5 [PMID 14734786].
- Found in complexes with one another: DRD3, FGF6 [PMID 14734786].
- Found in complexes with one another: DRD3, FGF7 [PMID 14734786].
- Found in complexes with one another: DRD3, FGF8 [PMID 14734786].
- Found in complexes with one another: DRD3, FGF9 [PMID 14734786].
- Found in complexes with one another: DRD3, FSHB [PMID 14734786].
- Found in complexes with one another: DRD3, GAL [PMID 14734786].
- Found in complexes with one another: DRD3, GAST [PMID 14734786].
- Found in complexes with one another: DRD3, GCG [PMID 14734786].
- Found in complexes with one another: DRD3, GDF10 [PMID 14734786].
- Found in complexes with one another: DRD3, GDF11 [PMID 14734786].
- Found in complexes with one another: DRD3, GDF2 [PMID 14734786].
- Found in complexes with one another: DRD3, GDF3 [PMID 14734786].
- Found in complexes with one another: DRD3, GDF5 [PMID 14734786].
- Found in complexes with one another: DRD3, GDF6 [PMID 14734786].
- Found in complexes with one another: DRD3, GDF7 [PMID 14734786].